Citronellol: biotransformation pathway (enviPath, EAWAG-BBD)

Citronellol is a linear terpene that occurs naturally in citrus plants. It is used commercially as a flavor and odor agent in perfumes, cosmetics, detergents, household cleaners, "biosafe" insect repellents, and various food products. Citronellol does not present any known health risks to humans ([http://www.ncbi.nlm.nih.gov/pubmed/16000717|Hoschle et al., 2005]). Degradation of citronellol in Pseudomonas citronellolis, Pseudomonas mendocina, and Pseudomonas aeruginosa begins with oxidation of the alcohol and formation of the CoA ester which is converted to cis-geranyl-CoA. Linear terpenes, such as citronellol and geraniol, contain beta-methyl groups that inhibit beta-oxidation ([http://www.ncbi.nlm.nih.gov/pubmed/681275|Cantwell et al., 1978]). A key enzyme (geranyl-CoA carboxylase) in the degradation of these compounds converts the beta-methyl group to an acetate. The carboxylated intermediate undergoes hydratization and the actetate side group is eliminated by 3-hydroxy-3-isohexenylglutaryl-CoA lyase. The 7-methyl-3-oxo-ocanoyl-CoA product is readily assimilated via beta-oxidation. 3-Methylcrotonyl-CoA is likely degraded via the leucine degradation pathway ([http://www.ncbi.nlm.nih.gov/pubmed/16517656|Aquilar et al., 2006]). Due to structural similarities between citronellol and geraniol, it is assumed that the oxidation of these compounds is catalyzed by the same enzymes ([http://www.ncbi.nlm.nih.gov/pubmed/681275|Cantwell et al., 1978]).

Transformation steps:
1. Citronellol (CC(=CCCC(C)CCO)C) => Citronellal (CC(=CCCC(C)CC=O)C); rule bt0001-3568 SMIRKS [H][#8:2][C:1]([H:5])([H])[#1,#6:6]>>[H:5][#6:1](-[#1,#6:6])=[O:2]
2. 7-Methyl-3-oxo-6-octenoyl-CoA (CC(=CCCC(=O)CC(=O)SCCNC(=O)CCNC(=O)C(C(C)(C)COP(=O)(O)OP(=O)(O)OCC1C(C(C(N2C=NC3=C2N=CN=C3N)O1)O)OP(=O)(O)O)O)C) => 5-Methylhex-4-enoyl-CoA (CC(=CCCC(=O)SCCNC(=O)CCNC(=O)C(C(C)(C)COP(=O)(O)OP(=O)(O)OCC1C(C(C(N2C=NC3=C2N=CN=C3N)O1)O)OP(=O)(O)O)O)C)
3. Citronellal (CC(=CCCC(C)CC=O)C) => Citronellate (CC(=CCCC(C)CC(=O)[O-])C); rule bt0003-1196 SMIRKS [H][#6:1](-[#6:5])=[O:4]>>[#6:5]-[#6:1](-[#8-])=[O:4]
4. 5-Methylhex-4-enoyl-CoA (CC(=CCCC(=O)SCCNC(=O)CCNC(=O)C(C(C)(C)COP(=O)(O)OP(=O)(O)OCC1C(C(C(N2C=NC3=C2N=CN=C3N)O1)O)OP(=O)(O)O)O)C) => (2E)-5-Methylhexa-2,4-dienoyl-CoA (CC(=C/C=C/C(=O)SCCNC(=O)CCNC(=O)[C@@H](C(C)(C)COP(=O)(O)OP(=O)(O)OC[C@@H]1[C@H]([C@H]([C@H](N2C=NC3=C2N=CN=C3N)O1)O)OP(=O)(O)O)O)C)
5. Citronellate (CC(=CCCC(C)CC(=O)[O-])C) => Citronellyl-CoA (CC(=CCCC(C)CC(=O)SCCNC(=O)CCNC(=O)C(C(C)(C)COP(=O)(O)OP(=O)(O)OCC1C(C(C(N2C=NC3=C2N=CN=C3N)O1)O)OP(=O)(O)O)O)C)
6. (2E)-5-Methylhexa-2,4-dienoyl-CoA (CC(=C/C=C/C(=O)SCCNC(=O)CCNC(=O)[C@@H](C(C)(C)COP(=O)(O)OP(=O)(O)OC[C@@H]1[C@H]([C@H]([C@H](N2C=NC3=C2N=CN=C3N)O1)O)OP(=O)(O)O)O)C) => 3-Hydroxy-5-methylhex-4-enoyl-CoA (CC(=CC(CC(=O)SCCNC(=O)CCNC(=O)[C@@H](C(C)(C)COP(=O)(O)OP(=O)(O)OC[C@@H]1[C@H]([C@H]([C@H](N2C=NC3=C2N=CN=C3N)O1)O)OP(=O)(O)O)O)O)C)
7. Citronellyl-CoA (CC(=CCCC(C)CC(=O)SCCNC(=O)CCNC(=O)C(C(C)(C)COP(=O)(O)OP(=O)(O)OCC1C(C(C(N2C=NC3=C2N=CN=C3N)O1)O)OP(=O)(O)O)O)C) => cis-Geranyl-CoA (CC(=CCC/C(=C\C(=O)SCCNC(=O)CCNC(=O)C(C(C)(C)COP(=O)(O)OP(=O)(O)OCC1C(C(C(N2C=NC3=C2N=CN=C3N)O1)O)OP(=O)(O)O)O)/C)C)
8. 3-Hydroxy-5-methylhex-4-enoyl-CoA (CC(=CC(CC(=O)SCCNC(=O)CCNC(=O)[C@@H](C(C)(C)COP(=O)(O)OP(=O)(O)OC[C@@H]1[C@H]([C@H]([C@H](N2C=NC3=C2N=CN=C3N)O1)O)OP(=O)(O)O)O)O)C) => 5-Methyl-3-oxo-4-hexenoyl-CoA (CC(=CC(=O)CC(=O)SCCNC(=O)CCNC(=O)[C@@H](C(C)(C)COP(=O)(O)OP(=O)(O)OC[C@@H]1[C@H]([C@H]([C@H](N2C=NC3=C2N=CN=C3N)O1)O)OP(=O)(O)O)O)C)
9. cis-Geranyl-CoA (CC(=CCC/C(=C\C(=O)SCCNC(=O)CCNC(=O)C(C(C)(C)COP(=O)(O)OP(=O)(O)OCC1C(C(C(N2C=NC3=C2N=CN=C3N)O1)O)OP(=O)(O)O)O)/C)C) => Isohexenyl-glutaconyl-CoA (CC(=CCC/C(=C\C(=O)SCCNC(=O)CCNC(=O)C(C(C)(C)COP(=O)(O)OP(=O)(O)OCC1C(C(C(N2C=NC3=C2N=CN=C3N)O1)O)OP(=O)(O)O)O)/CC(=O)[O-])C)
10. 5-Methyl-3-oxo-4-hexenoyl-CoA (CC(=CC(=O)CC(=O)SCCNC(=O)CCNC(=O)[C@@H](C(C)(C)COP(=O)(O)OP(=O)(O)OC[C@@H]1[C@H]([C@H]([C@H](N2C=NC3=C2N=CN=C3N)O1)O)OP(=O)(O)O)O)C) => 3-Methylcrotonyl-CoA (CC(=CC(=O)SCCNC(=O)CCNC(=O)C(C(C)(C)COP(=O)(O)OP(=O)(O)OCC1C(C(C(N2C=NC3=C2N=CN=C3N)O1)O)OP(=O)(O)O)O)C)
11. Isohexenyl-glutaconyl-CoA (CC(=CCC/C(=C\C(=O)SCCNC(=O)CCNC(=O)C(C(C)(C)COP(=O)(O)OP(=O)(O)OCC1C(C(C(N2C=NC3=C2N=CN=C3N)O1)O)OP(=O)(O)O)O)/CC(=O)[O-])C) => 3-Hydroxy-3-isohexeneylglutaryl-CoA (CC(=CCCC(CC(=O)[O-])(CC(=O)SCCNC(=O)CCNC(=O)C(C(C)(C)COP(=O)(O)OP(=O)(O)OCC1C(C(C(N2C=NC3=C2N=CN=C3N)O1)O)OP(=O)(O)O)O)O)C)
12. 3-Hydroxy-3-isohexeneylglutaryl-CoA (CC(=CCCC(CC(=O)[O-])(CC(=O)SCCNC(=O)CCNC(=O)C(C(C)(C)COP(=O)(O)OP(=O)(O)OCC1C(C(C(N2C=NC3=C2N=CN=C3N)O1)O)OP(=O)(O)O)O)O)C) => Acetate (CC(=O)[O-])